Current endocrine and targeted treatment of metastatic ER+ breast cancer
Metastatic ER+ Breast Cancer: Mechanisms of Resistance and Future Therapeutic Approaches. Farah Raheem, et al. Int J Mol Sci. 2023 Nov;24(22). PMC10671474, F1

Current endocrine and targeted treatment of metastatic ER+ breast cancer. Antiestrogen therapy including selective estrogen receptor modulators (tamoxifen), aromatase inhibitors (anastrazole, letrozole, exemestane), and selective estrogen receptor degraders (fulvestrant) continues to be the treatment backbone of hormone receptor-positive breast cancer since tamoxifen FDA approval in 1977. Improvement in the understanding of the molecular biology of estrogen-positive breast cancer led to the development of effective targeted therapies such as CDK4/6 inhibitors (palbociclib, ribociclib, abemaciclib) and inhibitors of PI3K/Akt/mTOR signaling pathway (alpelisib, capivasertib), as well as improvement in the delivery and potency of traditional endocrine therapy including oral selective estrogen receptor degraders (elacestrant). * Anticipated regulatory approval during the fourth quarter of 2023. Abbreviations: AKT, AKT Serine/Threonine Kinase 1; CDK, cyclin-dependent kinase; ER, estrogen receptor; mTOR, mammalian target of rapamycin; PI3K, phosphoinositide 3-kinases; SERD, selective estrogen receptor degraders; SERM, selective estrogen receptor modulator

Candidate Homo sapiens genes, from OCR of the figure and alias matching: CDK4, CDK6, MTOR
